YHR033W (SGD:S000001075)
Organism: Saccharomyces cerevisiae S288C
Type: Gene Ontology causal activity model

Annotated activities:
- YHR033W has no recorded biological process [GO_REF:0000015]
- YHR033W has no recorded molecular function [GO_REF:0000015]
Other statements:
- YHR033W (located in cytoplasm) [PMID 11914276]